Dimethylallyl diphosphate biosynthesis in Chromohalobacter israelensis (strain ATCC BAA-138 / DSM 3043 / CIP 106854 / NCIMB 13768 / 1H11) (Chromohalobacter salexigens)

Class: Isoprenoid biosynthesis

Sub-pathway: dimethylallyl diphosphate from (2E)-4-hydroxy-3-methylbutenyl diphosphate
Step 1 of 1: 4-hydroxy-3-methylbut-2-enyl diphosphate reductase, gene ispH (Csal_0484), UniProt Q1R0B2, EC 1.17.7.4
  isopentenyl diphosphate + 2 oxidized [2Fe-2S]-[ferredoxin] + H2O = (2E)-4-hydroxy-3-methylbut-2-enyl diphosphate + 2 reduced [2Fe-2S]-[ferredoxin] + 2 H(+) [RHEA:24488]
  dimethylallyl diphosphate + 2 oxidized [2Fe-2S]-[ferredoxin] + H2O = (2E)-4-hydroxy-3-methylbut-2-enyl diphosphate + 2 reduced [2Fe-2S]-[ferredoxin] + 2 H(+) [RHEA:24825]
  Cofactors: [4Fe-4S] cluster
  Evidence for the pathway: by sequence model
